Oncolytic mechanism of Herpes Simplex Virus
Oncolytic Viruses in the Treatment of Bladder Cancer. Kyle G. Potts, et al. Adv Urol. 2012;2012:404581. PMC3414001, F1

Oncolytic mechanism of Herpes Simplex Virus. Viral RNA activates the double-stranded-RNA- (dsRNA-) dependent protein kinase (PKR) by phosphorylation, which causes eIF2α phosphorylation and inhibition of translation of the viral genes. HSV Υ-34.5 gene encodes the ICP34.5 protein that acts to dephosphorylate eIF2α allowing protein synthesis to continue. In many cancer cells with activated Ras, PKR is not phosphorylated. Deletion of the Υ-34.5 gene from HSV results in attenuation of viral replication in normal cells but allows a lytic infection in cancer cells that have defects in this signaling pathway.
